Organism: Psychromonadaceae/Aeromonadales
Source: RegPrecise 3
Regulator type: Transcription factor
Regulation mode: repressor
Genomes: Moritella sp. PE36 (2 genes); Psychromonas sp. CNPT3 (2 genes)
Most common sites: TGTAATGCTGTACTATTACG, TGTACTGCTGTACTGTTACG

Regulated gene orthologs, most conserved first:
- trpR (Trp operon repressor): 2 of 2 genomes (PE36_21864, PCNPT3_05849)
- mtr (Tryptophan-specific transport protein): 2 of 2 genomes (PE36_21859, PCNPT3_05844)

Regulog: TrpR - Psychromonadaceae/Aeromonadales
Biological process: Tryptophan biosynthesis
Effector: Tryptophan
Regulator family: TrpR
